References for The Retinal Degeneration B Protein (RdgB) Family (TC 9.A.78)
============================================================

Amarilio, R., S. Ramachandran, H. Sabanay, and S. Lev. (2005). Differential regulation of endoplasmic reticulum structure through VAP-Nir protein interaction. J. Biol. Chem. 280: 5934-5944.
Entrialgo-Cadierno, R., C. Cueto-Ureña, C. Welch, I. Feliu, I. Macaya, L. Vera, X. Morales, S.V. Michelina, P. Scaparone, I. Lopez, E. Darbo, O. Erice, A. Vallejo, H. Moreno, A. Goñi-Salaverri, D. Lara-Astiaso, N. Halberg, I. Cortes-Dominguez, E. Guruceaga, C. Ambrogio, F. Lecanda, and S. Vicent. (2023). The phospholipid transporter PITPNC1 links KRAS to MYC to prevent autophagy in lung and pancreatic cancer. Mol Cancer 22: 86.
Fullwood, Y., M. dos Santos, and J.J. Hsuan. (1999). Cloning and characterization of a novel human phosphatidylinositol transfer protein, rdgBbeta. J. Biol. Chem. 274: 31553-31558.
Garner, K., A.N. Hunt, G. Koster, P. Somerharju, E. Groves, M. Li, P. Raghu, R. Holic, and S. Cockcroft. (2012). Phosphatidylinositol transfer protein, cytoplasmic 1 (PITPNC1) binds and transfers phosphatidic acid. J. Biol. Chem. 287: 32263-32276.
Hsu, C.C., C.Y. Wang, R.K. Manne, Z. Cai, V. Penugurti, R. Kant, L. Bai, B.S. Pan, T. Chen, Y.R. Chen, H.E. Wu, Y. Jin, H. Gu, C.Y. Li, and H.K. Lin. (2025). ALDH4A1 functions as an active component of the MPC complex maintaining mitochondrial pyruvate import for TCA cycle entry and tumour suppression. Nat. Cell Biol. 27: 847-862.
Lev, S., J. Hernandez, R. Martinez, A. Chen, G. Plowman, and J. Schlessinger. (1999). Identification of a novel family of targets of PYK2 related to Drosophila retinal degeneration B (rdgB) protein. Mol. Cell Biol. 19: 2278-2288.
Litvak, V., N. Dahan, S. Ramachandran, H. Sabanay, and S. Lev. (2005). Maintenance of the diacylglycerol level in the Golgi apparatus by the Nir2 protein is critical for Golgi secretory function. Nat. Cell Biol. 7: 225-234.
Litvak, V., R. Argov, N. Dahan, S. Ramachandran, R. Amarilio, A. Shainskaya, and S. Lev. (2004). Mitotic phosphorylation of the peripheral Golgi protein Nir2 by Cdk1 provides a docking mechanism for Plk1 and affects cytokinesis completion. Mol. Cell 14: 319-330.
Mishra, S., V. Manohar, S. Chandel, T. Manoj, S. Bhattacharya, N. Hegde, V.R. Nath, H. Krishnan, C. Wendling, T. Di Mattia, A. Martinet, P. Chimata, F. Alpy, and P. Raghu. (2024). A genetic screen to uncover mechanisms underlying lipid transfer protein function at membrane contact sites. Life Sci Alliance 7:.
Ocaka, L., C. Spalluto, D.I. Wilson, D.M. Hunt, and S. Halford. (2005). Chromosomal localization, genomic organization and evolution of the genes encoding human phosphatidylinositol transfer protein membrane-associated (PITPNM) 1, 2 and 3. Cytogenet Genome Res 108: 293-302.
Tian, D., V. Litvak, M. Toledo-Rodriguez, S. Carmon, and S. Lev. (2002). Nir2, a novel regulator of cell morphogenesis. Mol. Cell Biol. 22: 2650-2662.
Vihtelic, T.S., D.R. Hyde, and J.E. O'Tousa. (1991). Isolation and characterization of the Drosophila retinal degeneration B (rdgB) gene. Genetics 127: 761-768.